Receptor: RET+GFRA2
Organism: Homo sapiens

Ligands in cell-cell communication lists:
- NRTN (Neurturin): listed by CellPhoneDB v5, ICELLNET v2; Signaling by Neurotrophin; ligand-receptor; Growth factor: GDNF family; PMID 9182803, 9192684
- GDNF (Glial cell line-derived neurotrophic factor): listed by ICELLNET v2; Growth factor: GDNF family; PMID 9182803